# PRKAG2
Organism: Homo sapiens
Identifier: Q9UGJ0
Protein name: 5'-AMP-activated protein kinase subunit gamma-2

Regulation collected from pathway and interaction resources:
- CAMKK2 (Calcium/calmodulin-dependent protein kinase kinase 2) activates PRKAG2 [ACSN, KEGG, Wang; PMID 15509864, 15980064, 16054095, 16054096, 17244528, 18692468, 19197243]
- MAP3K7 (Mitogen-activated protein kinase kinase kinase 7) activates PRKAG2 [ACSN, KEGG; PMID 15509864, 15980064, 16054095, 16054096, 17244528, 18692468, 19197243]
- STK11 (Serine/threonine-protein kinase STK11) activates PRKAG2 [ACSN, KEGG, Wang; PMID 15509864, 19197243, 20160076, 8910387]
- MAPK14 (Mitogen-activated protein kinase 14) inhibits PRKAG2 [ACSN, ELM; PMID 15649893, 26538579]
- ATM (Serine-protein kinase ATM) acts on PRKAG2 [SPIKE; PMID 17525332]
- TP53 (Cellular tumor antigen p53) acts on PRKAG2 [ACSN; PMID 17409411]
- Signalling regulators without a cited paper, each activates PRKAG2: CAMKK1, LEP, LEPR [Wang]; GNB5, NR2C2, SESN3 [KEGG]
- Signalling regulators without a cited paper, each inhibits PRKAG2: CIDEA [KEGG]
- ESR1 (Estrogen receptor) regulates transcription of PRKAG2 [HTRIdb, PAZAR, ReMap, DoRothEA confidence B; PMID 18414489]
- Binding partners, no direction known: PLIN1 [KEGG]; PRKAA2 [HINT, Wang; PMID 20562859, 32707033, 33961781]; PRKAB1 [HINT, HPRD, Lit-BM-17, Wang; PMID 10698692, 20562859, 32707033, 33961781, 26186194]; PRKAB2 [HINT, HPRD, Lit-BM-17, Wang; PMID 10698692, 20562859, 32707033, 33961781, 26186194]; PRKAG1 [HINT, HPRD, SPIKE, Wang; PMID 10698692, 20562859, 16189514]

Intercellular roles and location: intracellular, receptor